A biochemical reaction

## Equation
3-Hydroxy-3-(4-methylpent-3-en-1-yl)glutaryl-CoA <=> 7-Methyl-3-oxo-6-octenoyl-CoA + Acetate

## Compounds
- Acetate (C00033, C2H4O2)
- 3-Hydroxy-3-(4-methylpent-3-en-1-yl)glutaryl-CoA (C04675, C32H52N7O20P3S)
- 7-Methyl-3-oxo-6-octenoyl-CoA (C16466, C30H48N7O18P3S)

## Substrate-product pairs
- Acetate / 3-Hydroxy-3-(4-methylpent-3-en-1-yl)glutaryl-CoA (RC01118)
- 3-Hydroxy-3-(4-methylpent-3-en-1-yl)glutaryl-CoA / 7-Methyl-3-oxo-6-octenoyl-CoA (RC01946)

## Pathways
- Pinene, camphor and geraniol degradation (map00907)
- Microbial metabolism in diverse environments (map01120)

The reaction described above: 3-hydroxy-3-(4-methylpent-3-en-1-yl)glutaryl-CoA acetate-lyase (7-methyl-3-oxooct-6-enoyl-CoA-forming)
KEGG reaction R08090

## Enzymes
- 3-hydroxy-3-isohexenylglutaryl-CoA lyase (EC 4.1.3.26)
- hydroxymethylglutaryl-CoA lyase (EC 4.1.3.4)

## Orthologs
- hydroxymethylglutaryl-CoA lyase (HMGCL, hmgL, K01640): human HMGCL, HMGCLL1; Arabidopsis AT2G26800

## Cross-references
- RHEA: 23087

## References
- Hoschle B et al. Methylcrotonyl-CoA and geranyl-CoA carboxylases are involved in leucine/isovalerate utilization (Liu) and acyclic terpene utilization (Atu), and are encoded by liuB/liuD and atuC/atuF, in Pseudomonas aeruginosa. Microbiology 151:3649-56 (2005) PMID:16272386
